RLF: innate immunity interactions
Curated in InnateDB. Organism: Homo sapiens.

HRAS physically interacts with RLF (physical interaction). two hybrid, PMID 10545207; gst pull down, PMID 10545207
RLF physically interacts with RIT1 (physical interaction). two hybrid, PMID 10545207; gst pull down, PMID 10545207; pull down, PMID 10545207
RLF physically interacts with RIT2 (physical interaction). two hybrid, PMID 10545207; gst pull down, PMID 10545207; pull down, PMID 10545207